A biochemical reaction

Equation
Nitrite + H2O <=> Hydroxylamine + Oxygen

Compounds
H2O (C00001, H2O)
Oxygen (C00007, O2)
Nitrite (C00088, HNO2)
Hydroxylamine (C00192, NH3O)

Substrate-product pairs
Nitrite / Hydroxylamine (RC00383)

This reaction is hydroxylamine:oxygen oxidoreductase.
KEGG reaction R00793

Comment
not using oxygen directly, but electron-transferring (see R08757+R02161+R00081)

Cross-references
RHEA: 19972
